Organism: Leptospira interrogans serogroup Icterohaemorrhagiae serovar copenhageni (strain Fiocruz L1-130)

Sub-pathway: 5-amino-1-(5-phospho-D-ribosyl)imidazole-4-carboxamide from 5-amino-1-(5-phospho-D-ribosyl)imidazole-4-carboxylate
Step 1 of 2: Phosphoribosylaminoimidazole-succinocarboxamide synthase, gene purC (LIC_10679), UniProt Q72UH8, EC 6.3.2.6
  5-amino-1-(5-phospho-D-ribosyl)imidazole-4-carboxylate + L-aspartate + ATP = (2S)-2-[5-amino-1-(5-phospho-beta-D-ribosyl)imidazole-4-carboxamido]succinate + ADP + phosphate + 2 H(+) [RHEA:22628]
  Evidence for the pathway: by sequence model

Sub-pathway: 5-formamido-1-(5-phospho-D-ribosyl)imidazole-4-carboxamide from 5-amino-1-(5-phospho-D-ribosyl)imidazole-4-carboxamide (10-formyl THF route)
Step 1 of 1: Bifunctional purine biosynthesis protein PurH, gene purH (LIC_11655), UniProt Q72RT5, EC 2.1.2.3, 3.5.4.10
  (6R)-10-formyltetrahydrofolate + 5-amino-1-(5-phospho-beta-D-ribosyl)imidazole-4-carboxamide = 5-formamido-1-(5-phospho-D-ribosyl)imidazole-4-carboxamide + (6S)-5,6,7,8-tetrahydrofolate [RHEA:22192]
  IMP + H2O = 5-formamido-1-(5-phospho-D-ribosyl)imidazole-4-carboxamide [RHEA:18445]
  Evidence for the pathway: by sequence model

Sub-pathway: IMP from 5-formamido-1-(5-phospho-D-ribosyl)imidazole-4-carboxamide
Step 1 of 1: Bifunctional purine biosynthesis protein PurH, gene purH (LIC_11655), UniProt Q72RT5, EC 2.1.2.3, 3.5.4.10
  (6R)-10-formyltetrahydrofolate + 5-amino-1-(5-phospho-beta-D-ribosyl)imidazole-4-carboxamide = 5-formamido-1-(5-phospho-D-ribosyl)imidazole-4-carboxamide + (6S)-5,6,7,8-tetrahydrofolate [RHEA:22192]
  IMP + H2O = 5-formamido-1-(5-phospho-D-ribosyl)imidazole-4-carboxamide [RHEA:18445]
  Evidence for the pathway: by sequence model

Sub-pathway: N(1)-(5-phospho-D-ribosyl)glycinamide from 5-phospho-alpha-D-ribose 1-diphosphate
Step 2 of 2: Phosphoribosylamine--glycine ligase, gene purD (LIC_10472), UniProt Q72V31, EC 6.3.4.13
  5-phospho-beta-D-ribosylamine + glycine + ATP = N(1)-(5-phospho-beta-D-ribosyl)glycinamide + ADP + phosphate + H(+) [RHEA:17453]
  Cofactors: Mg(2+), Mn(2+)
  Evidence for the pathway: by sequence model

Sub-pathway: N(2)-formyl-N(1)-(5-phospho-D-ribosyl)glycinamide from N(1)-(5-phospho-D-ribosyl)glycinamide (formate route)
Step 1 of 1: Formate-dependent phosphoribosylglycinamide formyltransferase, gene purT (LIC_13413), UniProt Q72LY0, EC 6.3.1.21
  N(1)-(5-phospho-beta-D-ribosyl)glycinamide + formate + ATP => N(2)-formyl-N(1)-(5-phospho-beta-D-ribosyl)glycinamide + ADP + phosphate + H(+) [RHEA:24829]
  Evidence for the pathway: by sequence model

Sub-pathway: 5-amino-1-(5-phospho-D-ribosyl)imidazole from N(2)-formyl-N(1)-(5-phospho-D-ribosyl)glycinamide
Step 1 of 2: Phosphoribosylformylglycinamidine synthase subunit PurL, gene purL (LIC_12402), UniProt Q72PR5, EC 6.3.5.3
  N(2)-formyl-N(1)-(5-phospho-beta-D-ribosyl)glycinamide + L-glutamine + ATP + H2O = 2-formamido-N(1)-(5-O-phospho-beta-D-ribosyl)acetamidine + L-glutamate + ADP + phosphate + H(+) [RHEA:17129]
  Location: Cytoplasm
  Function: Part of the phosphoribosylformylglycinamidine synthase complex involved in the purines biosynthetic pathway. Catalyzes the ATP-dependent conversion of formylglycinamide ribonucleotide (FGAR) and glutamine to yield formylglycinamidine ribonucleotide (FGAM) and glutamate. The FGAM synthase complex is composed of three subunits. PurQ produces an ammonia molecule by converting glutamine to glutamate. PurL transfers the ammonia molecule to FGAR to form FGAM in an ATP-dependent manner. PurS interacts with PurQ and PurL and is thought to assist in the transfer of the ammonia molecule from PurQ to PurL.
  Evidence for the pathway: by sequence model
Step 1 of 2: Phosphoribosylformylglycinamidine synthase subunit PurQ, gene purQ (LIC_10681), UniProt Q72UH6, EC 6.3.5.3, 3.5.1.2
  N(2)-formyl-N(1)-(5-phospho-beta-D-ribosyl)glycinamide + L-glutamine + ATP + H2O = 2-formamido-N(1)-(5-O-phospho-beta-D-ribosyl)acetamidine + L-glutamate + ADP + phosphate + H(+) [RHEA:17129]
  L-glutamine + H2O = L-glutamate + NH4(+) [RHEA:15889]
  Location: Cytoplasm
  Function: Part of the phosphoribosylformylglycinamidine synthase complex involved in the purines biosynthetic pathway. Catalyzes the ATP-dependent conversion of formylglycinamide ribonucleotide (FGAR) and glutamine to yield formylglycinamidine ribonucleotide (FGAM) and glutamate. The FGAM synthase complex is composed of three subunits. PurQ produces an ammonia molecule by converting glutamine to glutamate. PurL transfers the ammonia molecule to FGAR to form FGAM in an ATP-dependent manner. PurS interacts with PurQ and PurL and is thought to assist in the transfer of the ammonia molecule from PurQ to PurL.
  Evidence for the pathway: by sequence model
Step 2 of 2: Phosphoribosylformylglycinamidine cyclo-ligase, gene purM (LIC_11123), UniProt Q72T98, EC 6.3.3.1
  2-formamido-N(1)-(5-O-phospho-beta-D-ribosyl)acetamidine + ATP = 5-amino-1-(5-phospho-beta-D-ribosyl)imidazole + ADP + phosphate + H(+) [RHEA:23032]
  Location: Cytoplasm

Pathway: IMP biosynthesis via de novo pathway (purine metabolism) in Leptospira interrogans serogroup Icterohaemorrhagiae serovar copenhageni (strain Fiocruz L1-130).
